SMAP1: innate immunity interactions
Curated in InnateDB. Organism: Homo sapiens.

APP interacts with SMAP1 (physical association). protein array, PMID 21832049